EC 1.97.1.9: selenate reductase (BRENDA) (part 1 of 2)
Reaction: Selenite + H2O + acceptor = selenate + reduced acceptor
Class: Oxidoreductases > Other oxidoreductases > Sole sub-subclass for oxidoreductases that do not belong in the other subclasses
Synonyms: BisC, More, selenate reductase, SER, serA, SerABC, SR, SrdA, SrdB, SrdC, YnfE
KEGG pathways: Selenocompound metabolism

Rech, S.A.; Macy, J.M. The terminal reductases for selenate and nitrate respiration in Thauera selenatis are two distinct enzymes (1992), J. Bacteriol., 174, 7316-7320.
Organisms: Thauera selenatis
Protein: selenate-respiring bacterium
Reaction and mechanism: selenite + H2O + acceptor = selenate + reduced acceptor (electron transport mechanism)
Natural substrates and products: selenate + electron donor -> selenite + H2O + oxidized electron donor (selenate is the terminal electron acceptor in dissimilatory selenate reduction)
Substrates and products: selenate + electron donor -> selenite + H2O + oxidized electron donor
Activators (+): selenate (induction of enzyme activity when included in growth medium)
Inhibitors (-): no inhibition by nitrate
Specific activity: activity in nirate reductase deficient mutants under different growth conditions; 0.76 µmol/min/mg (wild-type, cells grown on nitrate); 1.6 µmol/min/mg (wild-type, cells grown on selenate + nitrate); 3.84 µmol/min/mg (wild-type, cells grown on selenate)
Localisation: periplasm (loosely associated with the cytoplasmic membrane)
pH optimum: 6
Names used: SR

Schroder, I.; Rech, S.; Krafft, T.; Macy, J.M. Purification and characterization of the selenate reductase from Thauera selenatis (1997), J. Biol. Chem., 272, 23765-23768.
Organisms: Thauera selenatis
Protein: selenate-respiring bacterium
Natural substrates and products: selenate + electron donor -> selenite + H2O + oxidized electron donor (selenate is the terminal electron acceptor in dissimilatory selenate reduction)
Substrates and products: NADH, succinate, and lactate are no electron donors; no activity with nitrate, nitrite, sulfate, and chlorate; selenate + electron donor -> selenite + H2O + oxidized electron donor (specific for selenate); selenate + reduced benzyl viologen -> selenite + H2O + oxidized benzyl viologen (best electron donor); selenate + reduced methyl viologen -> selenite + H2O + oxidized methyl viologen (11% of the activity with benzyl viologen)
Cofactors: cytochrome b (1 cytochrome b per alphabetagamma-trimer); iron-sulfur centre (at least 2 [Fe-S]-centre as prosthetic groups per enzyme molecule)
Metals and ions: Iron (part of at least 2 iron-sulfur centres per enzyme molecule and of the heme group of cytochrome b); Iron (12.9 mol per mol of enzyme, based on MW 159000); Molybdenum (1 molybdenum per mol of trimer)
KM: 0.016 mM for selenate (pH 6.0)
kcat: 387 s-1 for selenate (pH 6.0)
Specific activity: 41.4 µmol/min/mg (purified enzyme)
Localisation: periplasm
Subunits: 1 cytochrome b per alphabetagamma-complex; trimer (1 * 96000, alpha, + 1 * 40000, beta, + 1 * 23000, gamma, SDS-PAGE)
Molecular weight: 23000 Da (1 * 96000, alpha, + 1 * 40000, beta, + 1 * 23000, gamma, SDS-PAGE); 40000 Da (1 * 96000, alpha, + 1 * 40000, beta, + 1 * 23000, gamma, SDS-PAGE); 96000 Da (1 * 96000, alpha, + 1 * 40000, beta, + 1 * 23000, gamma, SDS-PAGE); 180000 Da (gel filtration)
pH optimum: 6
Purification: 57fold, to near homogeneity

Stolz, J.F.; Oremland, R.S. Bacterial respiration of arsenic and selenium (1999), FEMS Microbiol. Rev., 23, 615-627.
Organisms: Anaerobacillus arseniciselenatis, Sulfurospirillum barnesii, Sulfurospirillum barnesii SES-3, Thauera selenatis
Protein: selenate-respiring bacterium [Thauera selenatis]
Reaction and mechanism: selenite + H2O + acceptor = selenate + reduced acceptor (active site molybdenum) [Sulfurospirillum barnesii]
Natural substrates and products: selenate + electron donor -> selenite + H2O + oxidized electron donor (selenate is the terminal electron acceptor in dissimilatory selenate reduction) [Thauera selenatis, Sulfurospirillum barnesii, Anaerobacillus arseniciselenatis, Sulfurospirillum barnesii SES-3]
Substrates and products: no activity with nitrate, nitrite, sulfate, and chlorate [Thauera selenatis]; selenate + acetate -> selenite + H2O + CO2 [Thauera selenatis]; selenate + electron donor -> selenite + H2O + oxidized electron donor [Anaerobacillus arseniciselenatis]; selenate + electron donor -> selenite + H2O + oxidized electron donor (specific for selenate) [Thauera selenatis]; selenate + electron donor -> selenite + H2O + oxidized electron donor (enzyme also reduces nitrate, thiosulfate, and fumarate) [Sulfurospirillum barnesii, Sulfurospirillum barnesii SES-3]; selenate + glucose -> ? [Thauera selenatis]; selenate + lactate -> selenite + H2O + acetate + HCO3- [Sulfurospirillum barnesii, Anaerobacillus arseniciselenatis, Sulfurospirillum barnesii SES-3]; selenate + malate -> ? [Anaerobacillus arseniciselenatis]; selenate + pyruvate -> ? [Sulfurospirillum barnesii, Sulfurospirillum barnesii SES-3]; selenate + reduced benzyl viologen -> selenite + H2O + oxidized benzyl viologen [Thauera selenatis]; selenate + reduced methyl viologen -> selenite + H2O + oxidized methyl viologen [Thauera selenatis, Sulfurospirillum barnesii, Sulfurospirillum barnesii SES-3]
Cofactors: cytochrome b [Thauera selenatis]
Metals and ions: Molybdenum [Thauera selenatis]; Molybdenum (in the active site) [Sulfurospirillum barnesii]
Inhibitors (-): tungstate (highly inhibitory) [Sulfurospirillum barnesii]
KM: 0.012 mM for selenate [Sulfurospirillum barnesii]; 0.016 mM for selenate [Thauera selenatis]
Localisation: membrane [Sulfurospirillum barnesii]; periplasm [Thauera selenatis]
Subunits: the gamma subunit may be identical with the cytochrome b [Thauera selenatis]; tetramer (1 * 82000 + 1 * 53000 + 1 *34000 + 1* 21000) [Sulfurospirillum barnesii]; trimer (1 * 96000, alpha, + 1 * 40000, beta, + 1 * 23000, gamma, SDS-PAGE) [Thauera selenatis]
Molecular weight: 23000 Da (1 * 96000, alpha, + 1 * 40000, beta, + 1 * 23000, gamma, SDS-PAGE) [Thauera selenatis]; 40000 Da (1 * 96000, alpha, + 1 * 40000, beta, + 1 * 23000, gamma, SDS-PAGE) [Thauera selenatis]; 53000 Da (1 * 82000 + 1 * 53000 + 1 *34000 + 1* 21000) [Sulfurospirillum barnesii]; 82000 Da (1 * 82000 + 1 * 53000 + 1 *34000 + 1* 21000) [Sulfurospirillum barnesii]; 96000 Da (1 * 96000, alpha, + 1 * 40000, beta, + 1 * 23000, gamma, SDS-PAGE) [Thauera selenatis]; 180000 Da (gel filtration) [Thauera selenatis]
Temperature range: maximal growth at a pH range of pH 9.0-11.0 [Anaerobacillus arseniciselenatis]
Names used: enzyme probably belongs to the DMSO reductase family of mononuclear molybdenum enzymes [Sulfurospirillum barnesii]

Krafft, T.; Bowen, A.; Theis, F.; Macy, J.M. Cloning and sequencing of the genes encoding the periplasmic-cytochrome B-containing selenate reductase of Thauera selenatis (2000), DNA Seq., 10, 365-377.
Organisms: Thauera selenatis
Protein: serA (Q9S1H0), serB (Q9S1G9), serC (Q9S1G7)
Natural substrates and products: selenate + electron donor -> selenite + H2O + oxidized electron donor (selenate is the terminal electron acceptor in dissimilatory selenate reduction)
Substrates and products: selenate + electron donor -> selenite + H2O + oxidized electron donor; selenate + lactate -> selenite + H2O + acetate + HCO3-
Specific activity: 0.42 µmol/min/mg (wild-type)
Localisation: periplasm
Variants: construction of Tn5 insertion mutants by transposon mutagenesis using Escherichia coli strain S17-1 as partner, loss of activity
Cloning: DNA sequence determination and analysis, contruction of gene bank, genomic organisationand potential function of: genes serA, serB, and serC, additional overlapping serD

Maher, M.J.; Macy, J.M. Crystallization and preliminary X-ray analysis of the selenate reductase from Thauera selenatis (2002), Acta Crystallogr. Sect. D, 58, 706-708.
Organisms: Thauera selenatis
Protein: selenate-respiring bacterium
Substrates and products: selenate + electron donor -> selenite + H2O + oxidized electron donor
Subunits: trimer (1 * 99000, alpha, + 1 * 37000, beta, + 1 * 23000, gamma, SDS-PAGE)
Molecular weight: 23000 Da (1 * 99000, alpha, + 1 * 37000, beta, + 1 * 23000, gamma, SDS-PAGE); 37000 Da (1 * 99000, alpha, + 1 * 37000, beta, + 1 * 23000, gamma, SDS-PAGE); 99000 Da (1 * 99000, alpha, + 1 * 37000, beta, + 1 * 23000, gamma, SDS-PAGE)
Crystal structure: hanging-drop vapour diffusion method, precipitation by ammonium sulfate, protein solution: 10 mg/ml, 0.3-0.5 M ammonium sulfate, 50 mM piperazine, pH 6.0, reservoir solution: 1.8-2.2 M ammonium sulfate, 100 mM Tris-HCl, pH 8.0-8.9, 293 K, 2-4 weeks, cryoprotection by 25% glycerol, X-ray structure determination and analysis

Bebien, M.; Kirsch, J.; Mejean, V.; Vermeglio, A. Involvement of a putative molybdenum enzyme in the reduction of selenate by Escherichia coli (2002), Microbiology, 148, 3865-3872.
Organisms: Escherichia coli
Protein: and derivatives; genes ygfK, ygfM, and ygfN encode the 3 subunit polypeptides YgfK, YgfM, and YgfN
Reaction and mechanism: selenite + H2O + acceptor = selenate + reduced acceptor (selenate transport mechanism)
Substrates and products: selenate + electron donor -> selenite + H2O + oxidized electron donor
Metals and ions: Iron (in FeS-centres); Molybdenum
Localisation: membrane
Variants: construction of diverse Tn5 insertion mutants by transposon mutagenesis, overview

Watts, C.A.; Ridley, H.; Condie, K.L.; Leaver, J.T.; Richardson, D.J.; Butler, C.S. Selenate reduction by Enterobacter cloacae SLD1a-1 is catalysed by a molybdenum-dependent membrane-bound enzyme that is distinct from the membrane-bound nitrate reductase (2003), FEMS Microbiol. Lett., 228, 273-279.
Organisms: Enterobacter cloacae, Enterobacter cloacae SLD1a-1 / ATCC 700258
Protein: highest activity when molybdate is added to the culture medium [Enterobacter cloacae, Enterobacter cloacae SLD1a-1 / ATCC 700258]
Natural substrates and products: selenate + reduced acceptor -> selenite + H2O + acceptor (detoxification of selenate) [Enterobacter cloacae, Enterobacter cloacae SLD1a-1 / ATCC 700258]
Substrates and products: selenate + electron donor -> selenite + H2O + oxidized electron donor [Enterobacter cloacae, Enterobacter cloacae SLD1a-1 / ATCC 700258]; selenate + reduced benzyl viologen -> selenite + H2O + oxidized benzyl viologen [Enterobacter cloacae, Enterobacter cloacae SLD1a-1 / ATCC 700258]; selenate + reduced benzyl viologen -> selenite + H2O + benzyl viologen [Enterobacter cloacae, Enterobacter cloacae SLD1a-1 / ATCC 700258]; selenate + reduced methyl viologen -> selenite + H2O + oxidized methyl viologen (preferred electron donor) [Enterobacter cloacae, Enterobacter cloacae SLD1a-1 / ATCC 700258]; selenate + reduced methyl viologen -> selenite + H2O + methyl viologen [Enterobacter cloacae]
Metals and ions: Molybdenum (required) [Enterobacter cloacae]; Molybdenum (enhances the activity 10fold in vivo when added to the growth medium) [Enterobacter cloacae]
Inhibitors (-): no inhibition by sodium azide [Enterobacter cloacae]; tungstate (in vitro and in vivo) [Enterobacter cloacae]
KM: 6.25 mM for benzyl viologen (20°C) [Enterobacter cloacae]; 6.25 mM for selenate (with reduced benzyl viologen, 20°C) [Enterobacter cloacae]
Specific activity: 0.29 µmol/min/mg (membrane fraction) [Enterobacter cloacae]
Localisation: cytoplasmic membrane (with localisation of the catalytic site to the periplasmic side of the membrane) [Enterobacter cloacae]; membrane [Enterobacter cloacae]; not in the cytosol [Enterobacter cloacae]; periplasm [Enterobacter cloacae]
Temperature optimum: 20 °C (assay at) [Enterobacter cloacae]

Watts, C.A.; Ridley, H.; Dridge, E.J.; Leaver, J.T.; Reilly, A.J.; Richardson, D.J.; Butler, C.S. Microbial reduction of selenate and nitrate: common themes and variations (2005), Biochem. Soc. Trans., 33, 173-175.
Organisms: Enterobacter cloacae, Enterobacter cloacae SLDa-1, Sulfurospirillum barnesii, Thauera selenatis
Natural substrates and products: selenate + reduced acceptor -> selenite + H2O + acceptor [Enterobacter cloacae, Thauera selenatis, Sulfurospirillum barnesii, Enterobacter cloacae SLDa-1]
Substrates and products: also active on nitrate, thiosulfate and fumarate [Sulfurospirillum barnesii]
Cofactors: cytochrome b [Enterobacter cloacae]
Metals and ions: Iron (iron-sulfur centre) [Thauera selenatis]; Molybdenum (present at the active site) [Thauera selenatis]; sulfur (iron-sulfur centre) [Thauera selenatis]
Activators (+): molybdate [Enterobacter cloacae]
Inhibitors (-): tungstate [Enterobacter cloacae]
Localisation: membrane [Enterobacter cloacae, Sulfurospirillum barnesii]; periplasm [Enterobacter cloacae, Thauera selenatis]
Subunits: tetramer (alphabetagammadelta, 1 * 82000 + 1 * 53000 + 1 * 34000 + 1 * 21000) [Sulfurospirillum barnesii]; trimer (alphabetagamma, 1 * 96000 + 1 * 40000 + 1 * 23000) [Thauera selenatis]
Molecular weight: 21000 Da (alphabetagammadelta, 1 * 82000 + 1 * 53000 + 1 * 34000 + 1 * 21000) [Sulfurospirillum barnesii]; 23000 Da (alphabetagamma, 1 * 96000 + 1 * 40000 + 1 * 23000) [Thauera selenatis]; 34000 Da (alphabetagammadelta, 1 * 82000 + 1 * 53000 + 1 * 34000 + 1 * 21000) [Sulfurospirillum barnesii]; 40000 Da (alphabetagamma, 1 * 96000 + 1 * 40000 + 1 * 23000) [Thauera selenatis]; 53000 Da (alphabetagammadelta, 1 * 82000 + 1 * 53000 + 1 * 34000 + 1 * 21000) [Sulfurospirillum barnesii]; 82000 Da (alphabetagammadelta, 1 * 82000 + 1 * 53000 + 1 * 34000 + 1 * 21000) [Sulfurospirillum barnesii]; 96000 Da (alphabetagamma, 1 * 96000 + 1 * 40000 + 1 * 23000) [Thauera selenatis]; 180000 Da [Thauera selenatis]; 600000 Da (gel filtration) [Enterobacter cloacae]

Maher, M.J.; Santini, J.; Pickering, I.J.; Prince, R.C.; Macy, J.M.; George, G.N. X-ray absorption spectroscopy of selenate reductase (2004), Inorg. Chem., 43, 402-404.
Organisms: Thauera selenatis
Natural substrates and products: selenate + H2 -> selenite + H2O
Substrates and products: selenate + reduced acceptor -> selenite + H2O + acceptor
Cofactors: cytochrome b; molybdopterin
Metals and ions: Iron (iron-sulfur centre); Molybdenum (Mo-S, Mo=O and Mo-O bound to enzyme); selenium (isolated enzyme contains a reduced form of selenium, probably as selenocysteine); sulfur (iron-sulfur centre)
Localisation: periplasm; soluble
Subunits: trimer (alpha, beta, gamma)
Molecular weight: 160000 Da

Ridley, H.; Watts, C.A.; Richardson, D.J.; Butler, C.S. Development of a viologen-based microtiter plate assay for the analysis of oxyanion reductase activity: application to the membrane-bound selenate reductase from Enterobacter cloacae SLD1a-1 (2006), Anal. Biochem., 358, 289-294.
Organisms: Enterobacter cloacae, Enterobacter cloacae SLD1a-1 / ATCC 700258
Inhibitors (-): selenate (mixed-type inhibition) [Enterobacter cloacae]; thiocyanate (mixed-type inhibition) [Enterobacter cloacae]
Ki: 2.9 mM for thiocyanate (30°C) [Enterobacter cloacae]
Specific activity: microtiter plate assay method based on enzyme-dependent reoxidation of reduced methyl viologen detected at 600 nm. Assay is fast and allows for simultaneous testing of a range of alternative substrates and multiple samples [Enterobacter cloacae]
Localisation: membrane [Enterobacter cloacae]
pH optimum: 8 [Enterobacter cloacae]

Ridley, H.; Watts, C.A.; Richardson, D.J.; Butler, C.S. Resolution of distinct membrane-bound enzymes from Enterobacter cloacae SLD1a-1 that are responsible for selective reduction of nitrate and selenate oxyanions (2006), Appl. Environ. Microbiol., 72, 5173-5180.
Organisms: Enterobacter cloacae, Enterobacter cloacae SLD1a-1 / ATCC 700258
Protein: expression under aerobic conditions, poor expression during anaerobic growth on nitrate [Enterobacter cloacae, Enterobacter cloacae SLD1a-1 / ATCC 700258]
Substrates and products: no substrate: nitrate, sulfate, perchlorate, thiosulfate [Enterobacter cloacae, Enterobacter cloacae SLD1a-1 / ATCC 700258]; selenate + electron donor -> selenite + H2O + oxidized donor [Enterobacter cloacae, Enterobacter cloacae SLD1a-1 / ATCC 700258]
Cofactors: heme (0.9 mol per mol of enzyme) [Enterobacter cloacae]
Metals and ions: Iron (non-heme iron, 18 mol per mol of enzyme) [Enterobacter cloacae]; Molybdenum (0.6 mol per mol of enzyme) [Enterobacter cloacae]
KM: 2.1 mM for selenate (pH 7.2, 30°C, holenzyme complex) [Enterobacter cloacae]; 5.5 mM for selenate (pH 7.2, 30°C, isolated alpha subunit) [Enterobacter cloacae]
Specific activity: 500 µmol/min/mg (pH 7.2, 30°C) [Enterobacter cloacae]
Localisation: membrane [Enterobacter cloacae]
Subunits: nonamer (3* 100, alpha-subunit, 3 * 55000, beta-subunit, 3 * 36000, gamma-subunit, SDS-PAGE) [Enterobacter cloacae]
Molecular weight: 36000 Da (3* 100, alpha-subunit, 3 * 55000, beta-subunit, 3 * 36000, gamma-subunit, SDS-PAGE) [Enterobacter cloacae]; 55000 Da (3* 100, alpha-subunit, 3 * 55000, beta-subunit, 3 * 36000, gamma-subunit, SDS-PAGE) [Enterobacter cloacae]; 600000 Da (gel filtration) [Enterobacter cloacae]
Storage: -20°C, enzyme extracted with Thesit retains 50% activity after being frozen for prolonged periods [Enterobacter cloacae]; 4°C, enzyme extracted with Thesit remains active for 24 h [Enterobacter cloacae]

Dridge, E.J.; Watts, C.A.; Jepson, B.J.; Line, K.; Santini, J.M.; Richardson, D.J.; Butler, C.S. Investigation of the redox centres of periplasmic selenate reductase from Thauera selenatis by EPR spectroscopy (2007), Biochem. J., 408, 19-28.
Organisms: Thauera selenatis
Cofactors: heme b
Metals and ions: Iron ([3Fe4S]1+ and [4Fe4S]1+ centres); Molybdenum (type II molybdoenzyme)
Localisation: periplasm

Hunter, W.J.; Manter, D.K. Reduction of selenite to elemental red selenium by Pseudomonas sp. strain CA5 (2009), Curr. Microbiol., 58, 493-498.
Organisms: Pseudomonas sp., Pseudomonas sp. CA5
Molecular weight: 700000 Da (native gel electrophoresis of cell-free extracts and activity stain) [Pseudomonas sp.]
Names used: selenate reductase [Pseudomonas sp.]

Ma, J.; Kobayashi, D.Y.; Yee, N. Role of menaquinone biosynthesis genes in selenate reduction by Enterobacter cloacae SLD1a-1 and Escherichia coli K12 (2009), Environ. Microbiol., 11, 149-158.
Organisms: Enterobacter cloacae, Enterobacter cloacae SLD1a-1 / ATCC 700258, Escherichia coli K-12
Names used: selenate reductase [Enterobacter cloacae, Escherichia coli K-12]

Leaver, J.T.; Richardson, D.J.; Butler, C.S. Enterobacter cloacae SLD1a-1 gains a selective advantage from selenate reduction when growing in nitrate-depleted anaerobic environments (2008), J. Ind. Microbiol. Biotechnol., 35, 867-873.
Organisms: Enterobacter cloacae, Enterobacter cloacae SLD1a-1 / ATCC 700258
Protein: ATCC 700258 [Enterobacter cloacae, Enterobacter cloacae SLD1a-1 / ATCC 700258]
Substrates and products: selenate + reduced acceptor -> selenite + H2O + acceptor [Enterobacter cloacae, Enterobacter cloacae SLD1a-1 / ATCC 700258]
Cofactors: heme [Enterobacter cloacae]
Metals and ions: Molybdenum [Enterobacter cloacae]; non-heme iron [Enterobacter cloacae]
KM: 2 mM for selenate (using electron donormethyl viologen) [Enterobacter cloacae]
kcat: 5 s-1 for selenate (using electron donormethyl viologen) [Enterobacter cloacae]
Subunits: heterotrimeric complex: apparent about 600000 Da (3 alpha-subunits + 3 beta-subunits + 3 gamma-subunits), alpha-subunit: about 100000 Da, beta-subunit: about 55000 Da, gamma-subunit: about 36000 Da [Enterobacter cloacae]
Names used: selenate reductase [Enterobacter cloacae]

Dridge, E.J.; Butler, C.S. Thermostable properties of the periplasmic selenate reductase from Thauera selenatis (2010), Biochimie, 92, 1268-1273.
Organisms: Thauera selenatis
Substrates and products: selenate + reduced methyl viologen -> selenite + H2O + oxidized methyl viologen
Metals and ions: Molybdenum
Inhibitors (-): tungstate (SER isolated from periplasmic fractions from cells grown on 1 mM tungstate display selenate reductase activities with a 20fold reduction in Vmax and a 23fold increase in substrate binding affinity. The thermo-stability and pH dependence of tungsten-SER is shown to be similar to that observed for molybdenum-SER)
KM: 0.0007 mM for selenate (tungsten-SER, pH and temperature not specified in the publication, Vmax: 0.01 micromol/min/mg); 0.016 mM for selenate (molybdenum-SER, pH and temperature not specified in the publication, Vmax: 0.2 micromol/min/mg)
Subunits: trimer (1 * 96000 + 1 * 40000 + 1 * 23000, SER consists of three subunits SerA (96 kDa), SerB (40 kDa), and SerC (23 kDa))
Molecular weight: 23000 Da (1 * 96000 + 1 * 40000 + 1 * 23000, SER consists of three subunits SerA (96 kDa), SerB (40 kDa), and SerC (23 kDa)); 40000 Da (1 * 96000 + 1 * 40000 + 1 * 23000, SER consists of three subunits SerA (96 kDa), SerB (40 kDa), and SerC (23 kDa)); 96000 Da (1 * 96000 + 1 * 40000 + 1 * 23000, SER consists of three subunits SerA (96 kDa), SerB (40 kDa), and SerC (23 kDa))
pH optimum: 6
Temperature optimum: 65 °C (optimal temperature for molybdenum-SER); 80 °C (optimal temperature for tungsten-SER is higher than 80°C)
Thermal stability: 60 °C (purified molybdenum-SER complex is stable and active upon heat-shock incubation for 10 min at temperatures up to 60°C. At temperatures greater than 65°C all three subunits (SerABC) are readily denatured)
Names used: selenate reductase; SER

Lowe, E.C.; Bydder, S.; Hartshorne, R.S.; Tape, H.L.; Dridge, E.J.; Debieux, C.M.; Paszkiewicz, K.; Singleton, I.; Lewis, R.J.; Santini, J.M.; Richardson, D.J.; Butler, C.S. Quinol-cytochrome c oxidoreductase and cytochrome c4 mediate electron transfer during selenate respiration in Thauera selenatis (2010), J. Biol. Chem., 285, 18433-18442.
Organisms: Thauera selenatis
Substrates and products: selenate + reduced cytc-Ts4 -> selenite + H2O + oxidized cytc-Ts4 (a c-type cytochrom is purified and shown to donate electrons to SerABC in vitro. Redox potentiometry, combined with UV-visible spectroscopy, show that cytc-Ts4 is a diheme cytochrome with a redox potential of +/-282 mV, and both hemes are predicted to have His-Met ligation)
Metals and ions: Molybdenum
pH optimum: 7.5 (assay at)
Names used: selenate reductase; SerABC

Kuroda, M.; Yamashita, M.; Miwa, E.; Imao, K.; Fujimoto, N.; Ono, H.; Nagano, K.; Sei, K.; Ike, M. Molecular cloning and characterization of the srdBCA operon, encoding the respiratory selenate reductase complex, from the selenate-reducing bacterium Bacillus selenatarsenatis SF-1 (2011), J. Bacteriol., 193, 2141-2148.
Organisms: Mesobacillus selenatarsenatis, Mesobacillus selenatarsenatis SF-1
Protein: srdB (E9RFC9), srdC (E9RFD0), srdA (E9RFD1) (srdB (E9RFC9): subunit SrdB; srdC (E9RFD0): subunit SrdC; srdA (E9RFD1): subunit SrdA) [Mesobacillus selenatarsenatis, Mesobacillus selenatarsenatis SF-1]
Function: physiological function (expression of the srdBCA operon with its own promoter, confers the phenotype of selenate reduction in Escherichia coli. Expression of subunits A, B and C is required for the selenate-reducing phenotype) [Mesobacillus selenatarsenatis]
Cloning: expression in Escherichia coli [Mesobacillus selenatarsenatis]
Names used: SrdA [Mesobacillus selenatarsenatis]; SrdB [Mesobacillus selenatarsenatis]; SrdC [Mesobacillus selenatarsenatis]

Subedi, G.; Taylor, J.; Hatam, I.; Baldwin, S.A. Simultaneous selenate reduction and denitrification by a consortium of enriched mine site bacteria (2017), Chemosphere, 183, 536-545 .
Organisms: Clostridium sp., Exiguobacterium sp., Lysinibacillus sp., Pseudomonas sp., Schnuerera ultunensis, Thauera sp. MZ1T, Tissierella sp., Gottschalkia acidurici, Gottschalkia acidurici ATCC 7906
Protein: isolated from sediment layer of seven locations on two mine sites, one near the town of Likely in British Columbia, Canada and the other in the Elk Valley in British Columbia, Canada [Clostridium sp., Exiguobacterium sp., Lysinibacillus sp., Pseudomonas sp., Schnuerera ultunensis, Thauera sp. MZ1T, Tissierella sp.]; bisC (K0B418) (isolated from sediment layer of seven locations on two mine sites, one near the town of Likely in British Columbia, Canada and the other in the Elk Valley in British Columbia, Canada) [Gottschalkia acidurici, Gottschalkia acidurici ATCC 7906]
Natural substrates and products: the organism is part of an enrichment of a bacterial assemblage from a mine impacted natural marsh sediment that is capable of simultaneous selenate reduction and denitrification, selenate reduction in selenate enrichment culture, SeRB, and selenate reduction in the presence of varying concentrations of nitrate, overview [Pseudomonas sp., Clostridium sp., Exiguobacterium sp., Gottschalkia acidurici, Lysinibacillus sp., Thauera sp. MZ1T, Tissierella sp., Schnuerera ultunensis, Gottschalkia acidurici ATCC 7906]; selenate + reduced acceptor -> selenite + H2O + acceptor [Pseudomonas sp., Clostridium sp., Exiguobacterium sp., Gottschalkia acidurici, Lysinibacillus sp., Thauera sp. MZ1T, Tissierella sp., Schnuerera ultunensis, Gottschalkia acidurici ATCC 7906]
KM: in vivo kinetics, selenate reduction follows first order kinetics with respect to the concentration of total dissolved selenium. The kinetic rate constant is independent of initial nitrate concentration over the range 3-143 mg/l NO3, The initial concentration of selenate inhibits selenate reduction kinetics over the range 1-24 mg/l Se [Clostridium sp., Exiguobacterium sp., Gottschalkia acidurici, Lysinibacillus sp., Thauera sp. MZ1T, Schnuerera ultunensis]; in vivo kinetics, selenate reduction follows first order kinetics with respect to the concentration of total dissolved selenium. The kinetic rate constant is independent of initial nitrate concentration over the range 3-143 mg/l NO3-, The initial concentration of selenate inhibits selenate reduction kinetics over the range 1-24 mg/l Se [Pseudomonas sp., Tissierella sp.]
Application: environmental protection (the organism is part of an enrichment of a bacterial assemblage from a mine impacted natural marsh sediment that is capable of simultaneous selenate reduction and denitrification, overview) [Pseudomonas sp., Clostridium sp., Exiguobacterium sp., Gottschalkia acidurici, Lysinibacillus sp., Thauera sp. MZ1T, Tissierella sp., Schnuerera ultunensis]
Names used: BisC [Gottschalkia acidurici]

Wen, L.L.; Lai, C.Y.; Yang, Q.; Chen, J.X.; Zhang, Y.; Ontiveros-Valencia, A.; Zhao, H.P. Quantitative detection of selenate-reducing bacteria by real-time PCR targeting the selenate reductase gene (2016), Enzyme Microb. Technol., 85, 19-24 .
Organisms: Pseudomonas stutzeri, Thauera sp., Thauera selenatis, Thauera selenatis ATCC 55363
Protein: serA (Q9S1H0), serB (Q9S1G9), serC (Q9S1G7) (alpha, beta, and gamma subunits serA, serB, and serC of selenate reductase; from selenate-reducing membrane biofilm reactor (MBfR) biofilms) [Thauera selenatis, Thauera selenatis ATCC 55363]
Natural substrates and products: selenate + reduced acceptor -> selenite + H2O + acceptor [Pseudomonas stutzeri, Thauera sp., Thauera selenatis, Thauera selenatis ATCC 55363]
Variants: development of a serA gene-based PCR primer set to target selenate reductase (SerA) for detecting selenate reducing bacteria (SeRB) in biofilms, the primer set is specific for selenate reducing bacteria but not denitrifying bacteria, overview [Thauera selenatis]; development of a serA gene-based PCR primer set to target selenate reductase (SerA) for detecting selenate reducing bacteria (SeRB) in biofilms, the primer set is specific for selenate reducing bacteria but not denitrifying bacteria, overview. The lab cultured Pseudomonas stutzeri strain is used as positive control [Pseudomonas stutzeri]; development of a serA gene-based PCR primer set to target selenate reductase (SerA) for detecting selenate reducing bacteria (SeRB) in biofilms, the primer set is specific for selenate reducing bacteria but not denitrifying bacteria, overview. The lab cultured Thauera sp. strain is used as positive control [Thauera sp.]
Cloning: gene serA, DNA and amino acid sequence determination and analysis, phylogenetic analysis, quantitative PCR expression analysis [Thauera selenatis]; gene serA, quantitative PCR expression analysis [Pseudomonas stutzeri, Thauera sp.]
Names used: selenate reductase [Pseudomonas stutzeri, Thauera sp., Thauera selenatis]; serA [Pseudomonas stutzeri, Thauera sp., Thauera selenatis]

Yee, N.; Choi, J.; Porter, A.W.; Carey, S.; Rauschenbach, I.; Harel, A. Selenate reductase activity in Escherichia coli requires Isc iron-sulfur cluster biosynthesis genes (2014), FEMS Microbiol. Lett., 361, 138-143 .
Organisms: Escherichia coli
Protein: ECISC-202
Natural substrates and products: reduction of Se(VI) to Se(0) via Se(IV); selenate + reduced acceptor -> selenite + H2O + acceptor
Cofactors: iron-sulfur center (activity of genes iscU or hscB in the Isc iron-sulfur cluster biosynthesis pathway is required for formation of selenate reductase activity in vivo)
Function: metabolism (activity of genes iscU or hscB in the Isc iron-sulfur cluster biosynthesis pathway is required for formation of selenate reductase activity in vivo. Mutant strains JW2513 and JW2511 devoid of either the iscU or hscB gene in the Isc ironsulfur cluster biosynthesis pathway lose the ability to reduce selenate, phenotypes, overview. Genetic complementation by the wildtype sequences restored selenate reductase activity. The Isc biosynthetic system plays a key role in selenate reductase Fe-S cofactor assembly and is essential for enzyme activity)
Subunits: the selenate reductase in Escherichia coli is a multisubunit enzyme predicted to bind Fe-S clusters
Temperature optimum: 37 °C (in vivo assay at)

Mesbahi-Nowrouzi, M.; Mollania, N. Purification of selenate reductase from Alcaligenes sp. CKCr-6A with the ability to biosynthesis of selenium nanoparticle Enzymatic behavior study in imidazolium based ionic liquids and organic solvent (2018), J. Mol. Liq., 249, 1254-1262 .
Organisms: Alcaligenes sp., Alcaligenes sp. CKCr-6A
Protein: isolated from Sabzevar of Iran [Alcaligenes sp., Alcaligenes sp. CKCr-6A]
Natural substrates and products: selenate + NADH + H+ -> selenite + H2O + NAD+ [Alcaligenes sp., Alcaligenes sp. CKCr-6A]; selenite + NADH + H+ -> selenium + H2O + NAD+ [Alcaligenes sp., Alcaligenes sp. CKCr-6A]
Metals and ions: Mo2+ (role of Mo2+ in selenate reductase) [Alcaligenes sp.]; Na+ and Mg2+ have no effect on the activity at 1 mM [Alcaligenes sp.]
Inhibitors (-): Ag+ (70% inhibition at 1 mM) [Alcaligenes sp.]; Ca2+ (about 20% inhibition at 1 mM) [Alcaligenes sp.]; EDTA (inhibits the enzymatic reducing activity slightly, addition of Mo2+ and Zn2+ to the reaction mixture eliminates the EDTA inhibitory effect) [Alcaligenes sp.]; Hg2+ (complete inhibition at 1 mM) [Alcaligenes sp.]; Mn2+ (35% inhibition at 1 mM) [Alcaligenes sp.]; N-ethyl maleimide (complete inhibition) [Alcaligenes sp.]; NaN3 (60% inhibition at 1 mM) [Alcaligenes sp.]; Pb2+ (45% inhibition at 1 mM) [Alcaligenes sp.]; Zn2+ (30% inhibition at 1 mM) [Alcaligenes sp.]
KM: 1.8 mM for selenate (pH 6.0, 35°C) [Alcaligenes sp.]; 5.47 mM for Selenite (pH 6.0, 35°C) [Alcaligenes sp.]
Specific activity: 15.36 µmol/min/mg (purified enzyme, pH 6.0, 35°C) [Alcaligenes sp.]
Function: physiological function (cell-free extracts of Alcaligenes sp. CKCr-6A catalyzes the NADH-dependent reduction of selenate and selenite to elemental selenium) [Alcaligenes sp.]
Localisation: cytosol [Alcaligenes sp.]
Subunits: heterotetramer (1 * 70000 + 1 * 45000 + 1 * 35000 + 1 *27000, SDS-PAGE) [Alcaligenes sp.]
Molecular weight: 197000 Da (gel filtration) [Alcaligenes sp.]
pH optimum: 6 [Alcaligenes sp.]
pH range: 5-9 (activity range, profile overview) [Alcaligenes sp.]
Temperature optimum: 35 °C [Alcaligenes sp.]
Temperature range: 20-70 °C (activity range, profile overview, 70% and 35% of maximum activity at 50°C and 60°C) [Alcaligenes sp.]
Thermal stability: thermal stability analysis by differential scanning calorim [Alcaligenes sp.]
Organic solvents: Methanol (decreases enzyme activity but increases thermal inactivation of the enzyme) [Alcaligenes sp.]; n-propanol (decreases enzyme activity but increases thermal inactivation of the enzyme) [Alcaligenes sp.]
Purification: native enzyme 21.29fold by ammonium sulfate fractionation, anion exchange and hydrophonic interaction chromatography, followed by ultrafiltration [Alcaligenes sp.]